Pathway: Parkinson
Organism: Homo sapiens
SIGNOR pathway: SIGNOR-PD

Parkinson disease (PD) is a neurodegenerative disorder, whose clinical manifestations include resting tremor, muscular rigidity and akinesia. PD is associated to the selective degeneration and death of dopaminergic neurons and is characterized by the deposition of abnormal protein aggregates called "Lewy bodies" in the surviving dopaminergic neurons. Alpha-synuclein is a major protein component of Lewy bodies and is found to be mutated or over-expressed in patients with PD. Other proteins that have been found to be mutated or over-expressed in PD are: Parkin, it is an E3 ubiquitin ligase that, in normal condition, ubiquitinates alpha-synuclein with its consequent proteasome-dependent degradation, mutations in Parkin gene lead to accumulation of alpha-synuclein; UCH-L1 is an Ubiquitin hydrolase that generates Ubiquitin monomers, necessary for the degradation of alpha-synuclein, mutant forms of UCH-L1 result in accumulation of alpha-synuclein; Mutations in DNAJC14 genes are associated with increased level of oxidative stress that predispose neurons to precipitate alpha-synuclein.

Causal relations, from stimulus to outcome:
1. SNCA (Alpha-synuclein) [extracellular] up-regulates ER stress (stimulus) [extracellular] (indirect).
  Evidence (PMID 12666095; Homo sapiens): Furthermore, mutant isoforms of alpha-synuclein more readily oligomerize, and it has been suggested that its tendency to aggregate into misfolded structures may confer toxic properties to the protein.
2. SNCA [extracellular] up-regulates Lewy_body_formation (phenotype) (indirect).
  Evidence (PMID 12666095; Homo sapiens): A key observation linking alpha-synuclein to PD was the demonstration that it is one of the principal components of Lewy bodies. Furthermore, mutant isoforms of alpha-synuclein more readily oligomerize, and it has been suggested that its tendency to aggregate into misfolded structures may confer toxic properties to the protein.
3. ROS (stimulus) [extracellular] up-regulates the quantity of SNCA [extracellular] (indirect).
  Evidence (PMID 16000336; Homo sapiens): The increased concentration of neuronal alpha-synuclein and pigment in normal A9 neurons may already predispose these neurons to precipitate alpha-synuclein around pigment-associated lipid under oxidative conditions.
4. UCHL1 (Ubiquitin carboxyl-terminal hydrolase isozyme L1) up-regulates the quantity of UBC by cleavage.
  Evidence (PMID 9521656; Homo sapiens): These data suggest that the physiological role of UCH is to hydrolyze small adducts of ubiquitin and to generate free monomeric ubiquitin from ubiquitin proproteins, but not to deubiquitinate ubiquitin-protein conjugates or disassemble polyubiquitin chains
5. MTOR (Serine/threonine-protein kinase mTOR) up-regulates the activity of AKT1 by phosphorylation at Ser473 (RPHFPQFsYSASGTA); acting in mTORC2.
  Evidence (PMID 21157483; Homo sapiens): Mammalian TOR complex 1 (mTORC1) and mTORC2 exert their actions by regulating other important kinases, such as S6 kinase (S6K) and Akt.Recent findings have revealed novel important roles for mTORC2 in the phosphorylation of AGC kinase family members. mTORC2 phosphorylates and activates Akt, SGK, and PKC, which regulate cell survival, cell cycle progression and anabolism
  Evidence (PMID 15718470; Homo sapiens, HT-29 cell, A-549 cell): The rictor-mtor complex directly phosphorylated akt/pkb on ser473 in vitro and facilitated thr308 phosphorylation by pdk1
  Evidence (PMID 21592956; Homo sapiens, blood platelet): Protein kinase B (PKB, Akt) is a Ser/Thr kinase involved in the regulation of cell survival, proliferation, and metabolism and is activated by dual phosphorylation on Thr(308) in the activation loop and Ser(473) in the hydrophobic motif. It plays a contributory role to platelet function, although little is known about its regulation. In this study, we investigated the role of the mammalian target of rapamycin complex (mTORC)-2 in Akt regulation using the recently identified small molecule ATP competitive mTOR inhibitors PP242 and Torin1.
6. LRRK2 (Leucine-rich repeat serine/threonine-protein kinase 2) down-regulates the activity of SNCA [extracellular] by phosphorylation at Ser129 (NEAYEMPsEEGYQDY).
  Evidence (PMID 19576176; Homo sapiens): Here we show that full-length Lrrk2 or fragments containing its kinase domain have a significant capacity to phosphorylate recombinant alpha synuclein (Asyn) at serine 129. Such phosphorylated Asyn is the major component of pathological deposits in PD.
7. LRRK2 up-regulates AKT1 by phosphorylation at Ser473 (RPHFPQFsYSASGTA).
  Evidence (PMID 24916379; Homo sapiens, neuron): Expression of wild-type LRRK2 promoted neuronal survival against apoptosis through activation of the downstream effector, Akt by phosphorylation of Ser473. Phosphorylated Akt in turn inhibited FOXO 1 signaling
  Evidence (PMID 21658387; Homo sapiens, neuron): A knockdown experiment using intact cells also demonstrated LRRK2-mediated phosphorylation of Akt1 (Ser473), suggesting that Akt1 is a convincing candidate for the physiological substrate of LRRK2.
8. DNAJC14 (DnaJ homolog subfamily C member 14) down-regulates ROS (stimulus) [extracellular] (indirect).
  Evidence (PMID 15525720; Homo sapiens): Mutations in the gene encoding DJ-1 have also been linked to familial Parkinson's disease. Other studies have suggested that DJ-1 protects cells from oxidative damage, and mutations in DJ-1 may therefore contribute to in- creased levels of oxidative stress.
9. PINK1 (Serine/threonine-protein kinase PINK1, mitochondrial) up-regulates HTRA2 by phosphorylation at Ser142 (VPSPPPAsPRSQYNF).
  Evidence (PMID 17906618; Homo sapiens): Htra2 is phosphorylated on activation of the p38 pathway, occurring in a pink1-dependent mannerwe suggest that pink1-dependent phosphorylation of htra2 might modulate its proteolytic activity, thereby contributing to an increased resistance of cells to mitochondrial stress.
10. PINK1 up-regulates the activity of PRKN by phosphorylation at Ser65 (NCDLDQQsIVHIVQR).
  Evidence (PMID 22724072; Homo sapiens, HEK-293 cell): PINK1 is activated by mitochondrial membrane potential depolarization and stimulates Parkin E3 ligase activity by phosphorylating Serine 65
11. PINK1 up-regulates PRKN by phosphorylation at Ser65 (NCDLDQQsIVHIVQR).
  Evidence (PMID 22724072; Homo sapiens): We show that human pink1 is specifically activated by mitochondrial membrane potential (??m) depolarization, enabling it to phosphorylate parkin at ser(65). We further show that phosphorylation of parkin at ser(65) leads to marked activation of its e3 ligase activity that is prevented by mutation of ser(65) or inactivation of pink1.
12. PINK1 down-regulates the quantity of CYCS.
  Evidence (PMID 20012177; Homo sapiens, neuron): There is a strong cyto-protective role of PINK1 in maintaining mitochondrial homeostasis via different mechanisms. Overexpression of wild-type PINK1 in SH-SY5Y neuroblastoma cells stabilizes respiring mitochondrial networks through various mechanisms that include maintaining mitochondrial membrane potential, reducing basal and neurotoxin-induced ROS, suppression of cytochrome c release, reversal of toxin-induced fission, and suppression of autophagy
13. PINK1 up-regulates the activity of UBC by phosphorylation at Ser65 (DYNIQKEsTLHLVLR).
  Evidence (PMID 24784582; Homo sapiens, neuron): Ubiquitin is phosphorylated by PINK1 to activate parkin PINK1 phosphorylated ubiquitin at Ser65 both in vitro and in cells
14. HTRA2 (Serine protease HTRA2, mitochondrial) down-regulates XIAP by binding.
  Evidence (PMID 11583623; Homo sapiens): Here we report that a serine protease called htra2/omi is released from mitochondria and inhibits the function of xiap by direct binding in a similar way to diablo.
15. PRKN (E3 ubiquitin-protein ligase parkin) destabilizes SNCA [extracellular] by ubiquitination.
  Evidence (PMID 12666095; Homo sapiens, neuron): Parkin is a protein of 465 amino acids, and its structure includes a ubiquitin homologous domain in its N terminus and two RING finger domains in its C terminus. Molecular studies have determined that parkin is an E3 ubiquitin ligase function, implicating parkin in the ubiquitin-proteasome system, and raising the possibility that mutations in the gene lead to loss or diminished function. Three substrates for the ubiquitin-ligase function of parkin have been identified to date.1. A 22kDa glycosolated form of alpha-synuclei 2. Parkin-associated endothelin receptor-like receptor (Pael-R).
16. UBC (Polyubiquitin-C) up-regulates the activity of PRKN by binding.
  Evidence (PMID 26161729; Homo sapiens, neuron): Mechanism of phospho-ubiquitin-induced PARKIN activation PhosphoUb binding leads to straightening of a helix in the RING1 domain, and the resulting conformational changes release the Ubl domain from the PARKIN core; this activates PARKIN Our results show that PINK1-dependent phosphorylation of both parkin and ubiquitin is sufficient for full activation of parkin E3 activity. These findings demonstrate that phosphorylated ubiquitin is a parkin activator.
17. AKT1 (RAC-alpha serine/threonine-protein kinase) down-regulates HTRA2 by phosphorylation at Ser212 (RVRVRLLsGDTYEAV).
  Evidence (PMID 17311912; Homo sapiens): Akt attenuation of the serine protease activity of htra2/omi through phosphorylation of serine 212
18. AKT1 down-regulates the activity of CASP9 by phosphorylation at Ser196 (KLRRRFSsLHFMVEV).
  Evidence (PMID 10529400; Homo sapiens, neuron): Akt phosphorylation site found in human caspase-9 is absent in mouse caspase-9BAD phosphorylation by Akt is an essential step for growth factor-mediated inhibition of caspase activation
  Evidence (PMID 9812896; in vitro): Akt phosphorylated recombinant casp9 in vitro on serine-196 and inhibited its protease activity
19. AKT1 stabilizes XIAP by phosphorylation at Ser87 (VGRHRKVsPNCRFIN).
  Evidence (PMID 14645242; Homo sapiens, ovary cancer cell): Akt, including akt1 and akt2, interacts with and phosphorylates x-linked inhibitor of apoptosis protein (xiap) at residue serine-87 in vitro and in vivo. Phosphorylation of xiap by akt protects xiap from ubiquitination and degradation in response to cisplatin.
20. AKT1 down-regulates CASP9 by phosphorylation at Ser196 (KLRRRFSsLHFMVEV).
  Evidence (PMID 15004527; Homo sapiens): Akt phosphorylated recombinant casp9 in vitro on serine-196 and inhibited its protease activity
21. CYCS (Cytochrome c) up-regulates the activity of CASP9 by binding.
  Evidence (PMID 9390557; Homo sapiens, HeLa cell): Caspase-9 and apaf-1 bind to each other via their respective nh2-terminal ced-3 homologous domains in the presence of cytochrome c and datp, an event that leads to caspase-9 activation.
22. Lewy_body_formation (phenotype) up-regulates Apoptosis (phenotype) (indirect).
  Evidence (PMID 20479780; Homo sapiens, neuron): The genetic causes of PD seem to participate in con verging pathways to pathogenesis, but it is unclear whether all or only some of these pathways need to be activated for lewy body deposition and neuronal death to occur.
23. CASP9 (Caspase-9) up-regulates the activity of CASP3 by cleavage.
  Evidence (PMID 15657060; Homo sapiens): Following autoprocessing in the apoptosome, caspase-9 cleaves and activates caspase-3.
  Evidence (PMID 9390557; Homo sapiens, HeLa cell): Activated caspase-9 in turn cleaves and activates caspase-3. Mutation of the active site of caspase-9 attenuated the activation of caspase-3 and cellular apoptotic response in vivo, indicating that caspase-9 is the most upstream member of the apoptotic protease cascade.
24. XIAP (E3 ubiquitin-protein ligase XIAP) destabilizes CASP9 by binding.
  Evidence (PMID 11242052; Homo sapiens): A conserved XIAP-interaction motif in caspase-9 and Smac/DIABLO regulates caspase activity and apoptosis
  Evidence (PMID 12620238; in vitro): This paper reports the crystal structure of caspase-9 in an inhibitory complex with the third baculoviral iap repeat (bir3) of xiap at 2.4 a resolution. X-linked inhibitor-of-apoptosis protein (xiap) interacts with caspase-9 and inhibits its activity.
  Evidence (PMID 9545235; Homo sapiens, HEK-293 cell): IAPs block apoptotic events induced by caspase-8 and cytochrome c by direct inhibition of distinct caspasesThese findings demonstrate that IAPs can suppress different apoptotic pathways by inhibiting distinct caspases and identify pro-caspase-9 as a new target for IAP-mediated inhibition of apoptosis
25. XIAP destabilizes CASP3 by ubiquitination.
  Evidence (PMID 11447297; Homo sapiens): Xiap promotes the degradation of active-form caspase-3, but not procaspase-3, in living cells. Both the association of XIAP with caspase-3 and the RING finger domain of XIAP were essential for ubiquitination. XIAP promotes the degradation of caspase-3, which enhances its anti-apoptotic effect.
26. XIAP down-regulates the activity of CASP3 by binding.
  Evidence (PMID 11583623; Homo sapiens): Xiap is an endogenous inhibitor of caspase-3
  Evidence (PMID 10548111; Homo sapiens): The linker region located adjacent to the bir2 domain also participates in the binding of xiap to the effector caspases (-3 and -7).
27. CASP3 (Caspase-3) up-regulates Apoptosis (phenotype) (indirect).
  Evidence (PMID 14585074; Homo sapiens): Caspase-3 is responsible for apoptosis execution

Genes: AKT1, CASP3, CASP9, CYCS, DNAJC14, HTRA2, LRRK2, MTOR, PINK1, PRKN, SNCA, UBC, UCHL1, XIAP